# HrcA regulon

Organism: Streptococcus suis 05ZYH33
Source: RegPrecise 3
Regulator type: Transcription factor
Regulation mode: repressor
Size: 6 genes in 2 operons
Method: comparative genomics reconstruction; positions are relative to the first gene's start codon

Regulated operons:
- hrcA-grpE-dnaK. Sites: TTAGCACTCTAAGCAAAAGAGTGCTAA at -226 (score 7.8); TTAGCACTCGATATCATAGAGTGCTAA at -140 (score 7.4). Genes: hrcA (SSU05_0298): Heat shock response transcriptional regulator HrcA, HrcA family; grpE (SSU05_0299): Heat shock protein GrpE; dnaK (SSU05_0300): Chaperone protein DnaK.
- groS-groL-groL. Site: TTAGCACTCGAATACAAAGAGTGCTAA at -20 (score 7.7). Genes: groS (SSU05_0147): Heat shock protein 60 family co-chaperone GroES; groL (SSU05_0148): Heat shock protein 60 family chaperone GroEL; groL (SSU05_0149): Heat shock protein 60 family chaperone GroEL.

Biological process: Heat shock response
Effector: Heat shock
Regulator family: HrcA
Regulator locus tag: SSU05_0298
Regulog: HrcA - Streptococcaceae
